Protein: Nos1 (nitric oxide synthase 1, neuronal)
Species: Mus musculus
Database: PhosphoSitePlus regulatory sites
Protein type: Amino Acid Metabolism - arginine and proline; EC 1.14.13.39; Oxidoreductase
UniProt: Q9Z0J4

Modified sites with a known effect (1):
- S1412 phosphorylation: TNRLRSEsIAFIEES | function: activity, induced; enzymatic activity, induced | process: signaling pathway regulation | note: induces p38MAPK pathway and inhibits insulin pathway | PMID 24498331; 33434144; 36084555
